Equation: dihydro-4-coumaroyl-CoA + NADP(+) = (E)-4-coumaroyl-CoA + NADPH + H(+)
Left side:
- dihydro-4-coumaroyl-CoA [dihydro-4-coumaroyl-CoA(4−)]: CHEBI:140639; formula C30H40N7O18P3S, charge -4; SMILES CC(C)(COP(=O)([O-])OP(=O)([O-])OC[C@H]1O[C@@H](n2cnc3c(N)ncnc32)[C@H](O)[C@@H]1OP(=O)([O-])[O-])[C@@H](O)C(=O)NCCC(=O)NCCSC(=O)CCc1ccc(O)cc1
- NADP(+) [NADP(3−)]: CHEBI:58349; formula C21H25N7O17P3, charge -3; SMILES NC(=O)c1ccc[n+]([C@@H]2O[C@H](COP(=O)([O-])OP(=O)([O-])OC[C@H]3O[C@@H](n4cnc5c(N)ncnc54)[C@H](OP(=O)([O-])[O-])[C@@H]3O)[C@@H](O)[C@H]2O)c1
Right side:
- (E)-4-coumaroyl-CoA [trans-4-coumaroyl-CoA(4−)]: CHEBI:85008; formula C30H38N7O18P3S, charge -4; SMILES CC(C)(COP(=O)([O-])OP(=O)([O-])OC[C@H]1O[C@@H](n2cnc3c(N)ncnc32)[C@H](O)[C@@H]1OP(=O)([O-])[O-])[C@@H](O)C(=O)NCCC(=O)NCCSC(=O)/C=C/c1ccc(O)cc1
- NADPH [NADPH(4−)]: CHEBI:57783; formula C21H26N7O17P3, charge -4; SMILES NC(=O)C1=CN([C@@H]2O[C@H](COP(=O)([O-])OP(=O)([O-])OC[C@H]3O[C@@H](n4cnc5c(N)ncnc54)[C@H](OP(=O)([O-])[O-])[C@@H]3O)[C@@H](O)[C@H]2O)C=CC1
- H(+) [hydron]: CHEBI:15378; formula H, charge 1; SMILES [H+]
Reaction SMILES (left to right): CC(C)(COP(=O)([O-])OP(=O)([O-])OC[C@H]1O[C@@H](N2C=NC3=C2N=CN=C3N)[C@H](O)[C@@H]1OP(=O)([O-])[O-])[C@@H](O)C(=O)NCCC(=O)NCCSC(=O)CCC1=CC=C(O)C=C1.NC(=O)C1=CC=C[N+]([C@@H]2O[C@H](COP(=O)([O-])OP(=O)([O-])OC[C@H]3O[C@@H](N4C=NC5=C4N=CN=C5N)[C@H](OP(=O)([O-])[O-])[C@@H]3O)[C@@H](O)[C@H]2O)=C1>>CC(C)(COP(=O)([O-])OP(=O)([O-])OC[C@H]1O[C@@H](N2C=NC3=C2N=CN=C3N)[C@H](O)[C@@H]1OP(=O)([O-])[O-])[C@@H](O)C(=O)NCCC(=O)NCCSC(=O)/C=C/C1=CC=C(O)C=C1.NC(=O)C1=CN([C@@H]2O[C@H](COP(=O)([O-])OP(=O)([O-])OC[C@H]3O[C@@H](N4C=NC5=C4N=CN=C5N)[C@H](OP(=O)([O-])[O-])[C@@H]3O)[C@@H](O)[C@H]2O)C=CC1.[H+]
Status: approved, chemically balanced.

Literature: PMID:25152451

Enzyme classification: EC 1.3.1.117, hydroxycinnamoyl-CoA reductase
Cross-references: MetaCyc RXN-11467; KEGG R12112
Rhea entry RHEA:56672.
